(+)-(1S,4R)-limonene-1,2- epoxide (cpd22572) in ModelSEED biochemistry

formula C10H16O, charge 0, mass 152.0; SMILES C=C(C)[C@@H]1CC[C@]2(C)O[C@@H]2C1; InChIKey CCEFMUBVSUDRLG-BBBLOLIVSA-N

MetaCyc CPD-10139

Formed in:
- NADPH + O2 + H+ + (+)-Limonene => H2O + NADP + (+)-(1S,4R)-limonene-1,2- epoxide (rxn37412, EC 1.14.13.107)
- NADH + O2 + H+ + (+)-Limonene => H2O + NAD + (+)-(1S,4R)-limonene-1,2- epoxide (rxn37413, EC 1.14.13.107)
Consumed in:
- H2O + (+)-(1S,4R)-limonene-1,2- epoxide <=> Limonene-1,2-diol (rxn18025, EC 3.3.2.8)